# ASF1B (anti-silencing function 1B histone chaperone)

Organism: Homo sapiens
Source: CollecTRI2
Regulator class: candidate transcription cofactor
Content: signed links from curated resources and from text mining of abstracts (ExTRI2); counts in brackets are statements of an increase or a decrease

Activated targets (18):
- CCNB1 (cyclin B1): ExTRI2; PMID 35087760
- CCND1 (cyclin D1): ExTRI2; PMID 35362843
- CCNE2 (cyclin E2): ExTRI2; PMID 35087760
- CD68 (CD68 molecule): ExTRI2; PMID 34336642
- CD86 (CD86 molecule): ExTRI2; PMID 34336642
- CD8A (CD8 subunit alpha): ExTRI2; PMID 34336642
- CDK9 (cyclin dependent kinase 9): ExTRI2 (2 up, 0 down); PMID 35087760, 32848135
- MCM4 (minichromosome maintenance complex component 4): ExTRI2; PMID 37153049
- MCM5 (minichromosome maintenance complex component 5): ExTRI2; PMID 37153049
- MMP2 (matrix metallopeptidase 2): ExTRI2; PMID 30777326
- MMP9 (matrix metallopeptidase 9): ExTRI2 (2 up, 0 down); PMID 30777326, 35599471
- MYC (MYC proto-oncogene, bHLH transcription factor): ExTRI2 (3 up, 0 down); PMID 36416310, 37153049
- PCNA (proliferating cell nuclear antigen): ExTRI2 (3 up, 0 down); PMID 35087760, 30777326, 35362843
- PIK3R1 (phosphoinositide-3-kinase regulatory subunit 1): ExTRI2; PMID 36568946
- SNAI1 (snail family transcriptional repressor 1): ExTRI2; PMID 35103478
- SNAI2 (snail family transcriptional repressor 2): ExTRI2; PMID 35103478
- STAT1 (signal transducer and activator of transcription 1): ExTRI2; PMID 34336642
- STAT4 (signal transducer and activator of transcription 4): ExTRI2; PMID 34336642

Repressed targets (5):
- DCTN6 (dynactin subunit 6): ExTRI2; PMID 30777326
- TP53 (tumor protein p53): ExTRI2; PMID 35103478
- BAX (BCL2 associated X, apoptosis regulator): ExTRI2; PMID 35362843
- BCL2 (BCL2 apoptosis regulator): ExTRI2; PMID 35362843
- ATF3 (activating transcription factor 3): ExTRI2; PMID 34158510

Targets with no sign in the literature, given a positive sign by the database's default rules (4):
- HBB (hemoglobin subunit beta): ExTRI2; PMID 33066815
- MYOD1 (myogenic differentiation 1): ExTRI2; PMID 21173268
- PDCD1 (programmed cell death 1): ExTRI2; PMID 34336642
- POU5F1 (POU class 5 homeobox 1): ExTRI2; PMID 34906203
